PRR25 (Homo sapiens): relations recorded in Comparative Toxicogenomics Database

PRR25 is affected by Aflatoxin B2 alpha [PMID 30157460]; benzo[a]pyrene [PMID 27901495]; valproic acid [PMID 29154799].